Candidate Homo sapiens genes, from OCR of the figure and alias matching: MYD88, JAK1, TYK2, JAK2, STAT2, STAT3, STAT1, IRF9, IL18, CXCR1

Caption: (a) IL-6 binds to the transmembrane receptor IL-6R to generate the IL-6/IL-6R complex, which induces homodimerization of gp130, leading to activation of the downstream signaling molecules, including TYK2,JAK1,JAK2 and STAT3, promoting IL-6 transcription; (b) the binding of IFN-α/β to the dimer receptor IFNAR activates the JAK-STAT signal transduction pathway, in which STAT1, STAT2 and IRF9 form a complex and then enter the nucleus to initiate the transcription of IFN-stimulated genes (ISG). However, NSP1 can inhibit the IFNs response by blocking STAT1 phosphorylation; (c) TLR3 specifically recognizes the viral ds-RNA followed by the recruitment of signal transfer proteins MyD88, IRAK, IKKε and TRAF6, and eventually the NF-κB complex is activated to promote the transcription of inflammatory cytokines; (d) IL-1 and TNF-α can also activate the NF-κB single pathway to initiate the transcription of inflammatory cytokines. PRR activates the transcription of multiple cytokines and delays IFN-α and -β responses.
Paper: Cytokine storm induced by SARS-CoV-2. Peipei Song, et al. Clin Chim Acta. 2020 Oct;509:280-287. PMC7283076, F1
Pathway figure: Cytokine storm induced by SARS-CoV-2
